Interactions between tumors and copper
Cuproplasia and cuproptosis, two sides of the coin. Kaizhong Lu, et al. Cancer Commun (Lond). 2025 May;45(5). PMC12067395, F2

Interactions between tumors and copper. (A) Proliferation. ATOX1 and SOD1 bind copper ions and facilitate the translocation of ATOX1 and SOD1 into the nucleus, thereby activating the transcription of Cyclin D1 and contributing to ribosome maturation, which promotes tumor proliferation. (B) Energy metabolism. C‐MYC enhances the transcription of CTR1, thereby facilitating copper uptake. Elevated copper levels, in turn, stimulate the transcription of GLUT1, PKM, and LDHA, while also increasing the activity of CcO. This cascade significantly boosts the energy metabolism of tumor cells. (C) Carcinogenic signaling pathway. Copper directly binds and activates EGFR and MET, initiating signal transduction mediated by receptor tyrosine kinases in a ligand‐independent manner. Additionally, copper may inhibit the Notch signaling pathway, which further promotes tumorigenesis. (D) Autophagy. The interaction between copper and ULK1/2 facilitates the formation of autophagosomes, thereby enhancing tumor survival and proliferation. (E) Angiogenesis. Cu activates NF‐κB and HIF‐1, resulting in an elevation of pro‐angiogenic factors. (F) Metastasis. Copper binds to LOX, enhances its activity, and facilitates LOX‐dependent metastasis. (G) Inflammation. Cu activates NF‐κB, resulting in an elevation of inflammatory factors. (H) Chemotherapy resistance. Elevated intracellular copper levels bind to PDK1, which subsequently activates the Wnt/β‐catenin pathway. This activation accelerates the transcription of ATP7B, resulting in increased platinum efflux and resistance. Abbreviations: ATOX1, antioxidant 1; ATP7B, ATPase 7B; CcO, cytochrome c oxidase; CTR1, copper transport protein 1; FAK, focal adhesion kinase; FGF2, fibroblast growth factor 2; GLUT1, glucose importer 1; HIF‐1α, hypoxia‐inducible factor‐1α; ILs, interleukins; LDHA, lactate dehydrogenase A; LOX, lysyl oxidase; MMP, matrix metalloproteinase; PKM, pyruvate kinase muscle isoform; SOD1, superoxide dismutase 1; ULK, Unc51‐like autophagy‐activating kinase 1; VEGF, vascular endothelial growth factor

Possible Homo sapiens genes, matched automatically to the figure's text: CCND1, SOD1, ATOX1, PKM, MYC, CTNNB1, ATP7B, PDK1, LDHA, EGFR, LOX
